MNXR129626: L-lactate dehydrogenase

Reaction: NADH + 2-hydroxyoctanoate = 2-oxooctanoate + NAD(+)
Not balanced or not checked.
Compounds:
- NADH (MNXM10; chebi:57945), C21H27N7O14P2, charge -2, SMILES NC(=O)C1=CN([C@@H]2O[C@H](COP(=O)([O-])OP(=O)([O-])OC[C@H]3O[C@@H](N4C=NC5=C4N=CN=C5N)[C@H](O)[C@@H]3O)[C@@H](O)[C@H]2O)C=CC1
- 2-hydroxyoctanoate (MNXM18604; chebi:133514), C8H15O3, charge -1, SMILES CCCCCCC(O)C(=O)[O-]
- 2-oxooctanoate (MNXM15920; chebi:176689), C8H13O3, charge -1, SMILES CCCCCCC(=O)C(=O)[O-]
- NAD(+) (MNXM8; chebi:57540), C21H26N7O14P2, charge -1, SMILES NC(=O)C1=CC=C[N+]([C@@H]2O[C@H](COP(=O)([O-])OP(=O)([O-])OC[C@H]3O[C@@H](N4C=NC5=C4N=CN=C5N)[C@H](O)[C@@H]3O)[C@@H](O)[C@H]2O)=C1
EC numbers: 1.1.1.27 (L-lactate dehydrogenase)

The same reaction in each source database:
- SABIO-RK 10336: NAD+ + 2-Oxooctanoate = NADH + H+ + 2-Hydroxyoctanoate
